# The Putative Transglycosylase-associated Holin (T-A Hol) Family (TC 1.E.43)

Transporter Classification Database family. Class 1: Channels/Pores; subclass 1.E: Holins. Superfamily: Hol Holin IV Superfamily. 43 transport systems.

1.E.43.1.1  YeaQ of 82 aas and 3 TMSs
  Example: YeaQ of Klebsiella pneumoniae (A6TAG3) [Proteobacteria]
  Protein: A6TAG3 - Putative uncharacterized protein yeaQ - Klebsiella pneumoniae subsp. pneumoniae (strain ATCC 700721 / MGH 78578) - 3 TMS

1.E.43.1.2  Transglycosylase-associated protein of 86 aas and 3 TMSs
  Example: T-A protein of Thermobaculum terrenum (D1CIE6) [Thermobaculum]
  Protein: D1CIE6 - Transglycosylase-associated protein - Thermobaculum terrenum (strain ATCC BAA-798 / YNP1) - 3 TMS

1.E.43.1.3  Putative holin of 144 aas and 4 TMSs
  Example: Putative holin of E. coli (B6IAY2) [Proteobacteria]
  Protein: B6IAY2 - Putative phage holin - Escherichia coli (strain SE11) - 4 TMS

1.E.43.1.4  Uncharacterized protein of 104 aas and 3 TMSs
  Example: UP of Blastopirellula marina (A3ZS55) [Planctomycetes]
  Protein: A3ZS55 - Uncharacterized protein - Blastopirellula marina DSM 3645 - 3 TMS

1.E.43.1.5  Putative holin of 124 aas and 3 or 4 TMSs.
  Example: Putative holin of Pseudomonas aeruginosa (Q9I549) [Proteobacteria]
  Protein: PA0908 (Q9I549) - Putative uncharacterized protein - Pseudomonas aeruginosa (strain ATCC 15692 / PAO1 / 1C / PRS 101 / LMG 12228) - 3 TMS

1.E.43.1.6  Putative holin
  Example: Putative holin of Pseudomonas phage phiCTX [Proteobacterial phage]
  Protein: Q9ZXL8 - DNA, complete genome - Pseudomonas phage phiCTX - 3 TMS

1.E.43.1.7  Transglycosylase associated protein of 146 aas and 3 or 4 TMSs
  Example: T-A protein of Deinococcus radiodurans (Q9RRU6) [Deinococcus/Thermus]
  Protein: Q9RRU6 - Transglycosylase associated protein - Deinococcus radiodurans (strain ATCC 13939 / DSM 20539 / JCM 16871 / LMG 4051 / NBRC 15346 / NCIMB 9279 / R1 / VKM B-1422) - 3 TMS

1.E.43.1.8  Uncharacterized protein of 88 aas and 3 TMSs
  Example: Uncharacterized protein of Gordonia polyisoprenivorans (H6N4M5) [Actinobacteria]
  Protein: H6N4M5 - Uncharacterized protein - Gordonia polyisoprenivorans (strain DSM 44266 / VH2) - 3 TMS

1.E.43.1.9  Membrane protein of 82 aas and 3 TMSs
  Example: Membrane protein of Bacillus cereus (J8Z3M3) [Firmicutes]
  Protein: J8Z3M3 - Uncharacterized protein - Bacillus cereus HD73 - 3 TMS

1.E.43.1.10  Putative holin of 83 aas and 3 TMSs
  Example: Putative holin of Bacteroides vulgatus [Bacteroidetes]
  Protein: I9U3B8 - Uncharacterized protein - Bacteroides vulgatus CL09T03C04 - 3 TMS

1.E.43.1.11  Putative transglycosylase-associated holin of 115 aas and 3 TMSs
  Example: holin of Burkholderia pseudomallei
  Protein: Q63RX0 - Putative membrane protein - Burkholderia pseudomallei (strain K96243) - 3 TMS

1.E.43.1.12  Transglycosylase, putative holin of 126 aas and 3 TMSs.
  Example: Putative holin of Planctopirus limnophila
  Protein: WP_052301670 - WP_052301670.1 transglycosylase - Planctopirus limnophila - 3 TMS

1.E.43.1.13  Putative holin of 97 aas and 3 TMSs.
  Example: Holin of Bdellovibrio bacteriovorus
  Protein: BD_RS05795 (Q6MNH8) - Transglycosylase associated protein - Bdellovibrio bacteriovorus (strain ATCC 15356 / DSM 50701 / NCIB 9529 / HD100) - 3 TMS

1.E.43.1.14  Putative holin of 80 aas and 2 TMSs (Hug et al. 2016).
  Example: Holin of Candidatus Peribacter riflensis
  Substrates: protein polypeptide chain
  Protein: ALM14093 - ALM14093.1 transglycosylase-associated protein - Candidatus Peribacter riflensis - 2 TMS

1.E.43.1.15  GlsB/YeaQ/YmgE family stress response membrane protein.
  Example: UP of Nostoc sp. PCC 7107
  Protein: WP_015111924 - WP_015111924.1 GlsB/YeaQ/YmgE family stress response membrane protein - Nostoc sp. PCC 7107 - 3 TMS

1.E.43.1.16  Antiholin/holin protein of 135 aas and 3 TMSs.
  Example: Putative holin of Pectobacterium phage MA12
  Protein: QHI00833.1 - antiholin/holin protein - Pectobacterium phage MA12 - 3 TMS

1.E.43.2.1  Hypothetical protein of 134 aas and 4 TMSs
  Example: HP of Natronobacterium gregoryi (G4G4E5) [Archaea]
  Protein: G4G4E5 - Putative uncharacterized protein - Natronobacterium gregoryi SP2 - 4 TMS

1.E.43.2.2  Hypothetical Protein of 110 aas and 3 TMSs
  Example: HP of Pyrolobus fumarii (G0EH17) [Archaea]
  Protein: G0EH17 - Putative uncharacterized protein - Pyrolobus fumarii (strain DSM 11204 / 1A) - 3 TMS

1.E.43.2.3  Putative holin of 119 aas and 4 TMSs.
  Example: Putative holin of Methanobacterium paludis [Euryarchaea]
  Protein: F6D333 - Uncharacterized protein - Methanobacterium sp. (strain SWAN-1) - 4 TMS

1.E.43.2.4  Putative holin of 142 aas and 3 TMSs.
  Example: putative holin of Haloferax denitrificans [Euryarchaea]
  Protein: M0JFX5 - Uncharacterized protein - Haloferax denitrificans ATCC 35960 - 3 TMS

1.E.43.2.5  Putative holin of 112 aas and 3 TMSs.
  Example: Putative holin of Methanoculleus marisnigri [Euryarchaea]
  Protein: A3CS32 - Uncharacterized protein - Methanoculleus marisnigri (strain ATCC 35101 / DSM 1498 / JR1) - 3 TMS

1.E.43.2.6  Putative holin of 124 aas and 4 TMSs.
  Example: Putative holin of Pyrobaculum aerophilum [Crenarchaea]
  Protein: PAE_RS00430 (Q8ZZQ4) - Uncharacterized protein - Pyrobaculum aerophilum (strain ATCC 51768 / IM2 / DSM 7523 / JCM 9630 / NBRC 100827) - 4 TMS

1.E.43.2.7  Putative holin of 123 aas and 4 TMSs. There appears to be a 2 TMS repeat unit, so that TMSs 1 - 2 are homolous to TMSs 3 - 4.
  Example: Putative holin of Methanobacterium lacus
  Protein: F0T6K1 - Uncharacterized protein - Methanobacterium lacus (strain AL-21) - 4 TMS

1.E.43.2.8  Uncharacterized protein of 168 aas and 4 TMSs, YckC3.
  Example: YckC3 of Desulfovibrio gigas
  Protein: T2GBZ7 - Putative RDD domain containing protein - Desulfovibrio gigas DSM 1382 = ATCC 19364 - 4 TMS

1.E.43.2.9  Putative holin of 103 aas and 3 TMSs.
  Example: Putative holin of Klebsiella pneumoniae
  Protein: OWA97205.1 - hypothetical protein BV408_29910, partial - Klebsiella pneumoniae - 3 TMS

1.E.43.3.1  RDD family protein of 179 aas and 3-4 TMSs
  Example: Bacteria Firmicutes RDD family protein of Bacillus pumilus (B4AEM5)

1.E.43.3.2  RDD family protein of 133 aas and 3 TMSs
  Example: Archaea Euryarchaeota RDD family protein of Methanosarcina barkeri (Q465I3)

1.E.43.3.3  Ser/Thr Kinase (N-terminus) linked to a RDD domain (C-terminus) of 3-4 TMSs (492 aas)
  Example: Bacteria Cyanobacteria S/T kinase/Rdd domain protein of Nodularia spumigena (A0ZK04)

1.E.43.3.4  Human 4TMS RDD protein fused N-terminally to a conserved hydrophilic domain of unknown function (413 aas)
  Example: Eukaryota Metazoa RDD family protein of Homo sapiens (Q9UBU6)

1.E.43.3.5  YczC of 127 aas and 3 TMSs; RDD family
  Example: Bacteria Firmicutes YczC of Bacillus subtilis

1.E.43.3.6  RDD family protein of 408 aas and 3 or 4 N-terminal TMSs
  Example: Bacteria Proteobacteria RDD protein of Bdellovibrio bacteriovorus

1.E.43.3.7  RDD family protein of 157 aas and 3 TMSs
  Example: Bacteria Proteobacteria RDD protein of Vibrio cholerae

1.E.43.3.8  Uncharacterized RDD protein of 310 aas with 4 C-terminal TMSs.
  Example: Bacteria Proteobacteria RDD protein of Stenotrophomonas maltophilia

1.E.43.3.9  Signal peptidase of 313 aas and 4 TM
  Example: Bacteria Candidatus Levybacteria Peptidase of Candidatus Levybacteria bacterium

1.E.43.3.10  Uncharacterized protein of 240 aas and 3 TMSs.
  Example: Bacteria Bacteroidetes/Chlorobi group UP of Nonlabens dokdonensis (Donghaeana dokdonensis)

1.E.43.3.11  Uncharacterized protein in the RDD or YckC Family of 151 aas and 3 N-terminal TMSs
  Example: Bacteria Firmicutes YckC of Bacillus subtilis

1.E.43.4.1  RDD motif membrane protein 169 aas and 3 or 4 TMSs, required for growth with acetate as a sole carbon source (Deutschbauer et al. 2011).
  Example: Bacteria Proteobacteria RDD protein of Shewanella oneidensi

1.E.43.4.2  Uncharacterized RDD motif-containing protein of 182 aas and 4 TMSs.
  Example: Bacteria Proteobacteria UP of Collimonas fungivorans

1.E.43.4.3  Uncharacterized RDD family protein of 196 aas and 4 TMSs.
  Example: Bacteria Proteobacteria UP of Morococcus cerebrosus

1.E.43.4.4  Uncharacterized RDD domain-containing protein of 157 aas and 3 TMSs
  Example: Bacteria Actinobacteria UP of Rhodococcus hoagii

1.E.43.5.1  Putative holin of 103 aas and 3 TMSs.
  Example: Bacteria Proteobacteria Putative holin of Klebsiella pneumoniae

1.E.43.6.1  RDD family protein of 159 aas and 3 TMSs.
  Example: Bacteria Proteobacteria RDD protein of Helicobacter pylori

1.E.43.8.1  
  Substrates: acetate